Pathway figure: Regulatory gene-network controlling CA and PG specification
Paper: Specification of the endocrine primordia controlling insect moulting and metamorphosis by the JAK/STAT signalling pathway. Mar García-Ferrés, et al. PLoS Genet. 2022 Oct;18(10):e1010427. PMC9560620, F7

Caption: The regulation of the sna-rg enhancer in wild type embryos uncovers upstream factors mediating CA and PG specification. upd transcription is repressed directly or indirectly by both Ci and Arm-dTCF. Hh signalling from the posterior compartment releases the Ci repressive activity over upd transcription. Dfd and Scr proteins prevent the gland primordia from entering into apoptosis and also up-regulate Upd expression. Activated STAT induces sna transcription by direct binding to the sna-rg enhancer. Besides the Hox proteins, an additional factor (question mark) also contributes to upd expression in the maxilla and labium. This additional factor could be the activated form of the Ci protein or another factor still to be defined.
